Reduced-Quinones (cpd28074) in ModelSEED biochemistry

formula C6H2O2R4, charge 0; SMILES *c1c(*)c(O)c(*)c(*)c1O

Synonyms: a hydroquinone; a reduced quinone; quinol

MetaCyc Reduced-Quinones

Formed in:
- Quinate + Quinones <=> 5-Dehydroquinate + Reduced-Quinones (rxn16901, EC 1.1.5.8)
- H+ + Reduced nicotinamide riboside + Quinones <=> N-Ribosylnicotinamide + Reduced-Quinones (rxn17001, EC 1.10.99.2)
- H2O + Phenylacetyl-CoA + 2 Quinones <=> Phenylglyoxylyl-CoA + 2 Reduced-Quinones (rxn17148, EC 1.17.5.1)
- 2 H2S2O3 + Quinones <=> Tetrathionate + Reduced-Quinones (rxn17277, EC 1.8.5.2)
- L-Malate + Quinones <=> Oxaloacetate + Reduced-Quinones (rxn20069, EC 1.1.5.4)
- H+ + NADH-P-OR-NOP + Quinones <=> NAD-P-OR-NOP + Reduced-Quinones (rxn20291, EC 1.6.5.2)
- Cyclic-Alcohols + Quinones <=> Cyclic-Ketones + Reduced-Quinones (rxn21567, EC 1.1.5.7)
- Shikimate + Quinones <=> 3-Dehydroshikimate + Reduced-Quinones (rxn27111, EC 1.1.5.8)
- Glycerol-3-phosphate + Quinones <=> Glycerone-phosphate + Reduced-Quinones (rxn28503, EC 1.1.5.3)
- 2 H+ + 2 e- + Quinones <=> Reduced-Quinones (rxn28535)
Consumed in:
- O2 + Methane + Reduced-Quinones <=> H2O + Methanol + Quinones (rxn22537, EC 1.14.18.3)